An enzyme class
Reactions measured:
- L-Cysteine + Acceptor <-> L-Alanine + S-sulfanyl-acceptor
- L-Cysteine <-> L-Alanine + Sulfide

EC 2.8.1.7, cysteine desulfurase (SABIO-RK enzyme)
Other names: IscS; L-cysteine:acceptor sulfurtransferase; NIFS; NifS; SufS; cysteine desulfurylase
Class: Transferases > Transferring sulfur-containing groups > Sulfurtransferases